Molecular pathways hypothesized to be involved in the pathogenesis of nonspecific orbital inflammation
Nonspecific Orbital Inflammation (NSOI): Unraveling the Molecular Pathogenesis, Diagnostic Modalities, and Therapeutic Interventions. Kevin Y. Wu, et al. Int J Mol Sci. 2024 Feb;25(3). PMC10855920, F4

Schematic representation of molecular pathways hypothesized to be involved in the pathogenesis of nonspecific orbital inflammation. Nonspecific orbital inflammation (NSOI) is known to be induced by dysregulation in the immune system, which is outlined in this figure. NSOI-induced dysregulations are represented in bold red and with red arrows. The figure was partly generated using Servier Medical Art provided by Servier and licensed under a Creative Commons Attribution 3.0 Unported license

Automatic matches of the figure's words to Homo sapiens gene names (unchecked): IL33, TNF, IFNG, MYD88, ST2, IL4R, IFNR, CD4, TAB2, TRAF6, IRF3, TRAF3, CCL17, CXCR3
